Decrease, androgen receptor activation leads to Nipple retention (NR), increased
Key event relationship 3348, AOP-Wiki
Upstream event: Decrease, androgen receptor activation
Downstream event: Nipple retention (NR), increased

Taxa (evidence): rat (high), mouse (low)
Life stages: Foetal (high)
Sex: Male (high)

Part of:
- Androgen receptor (AR) antagonism leading to nipple retention (NR) in male (mammalian) offspring (AOP 344)
- Decreased testosterone synthesis leading to increased nipple retention (NR) in male (rodent) offspring (AOP 575)
- 5α-reductase inhibition leading to increased nipple retention (NR) in male (rodent) offspring (AOP 576)

Description:
This KER links a decrease in androgen receptor (AR) activation during fetal development to increased nipple/areola retention (NR) in male rodent offspring. It should be noted that the upstream Key Event (KE) ‘decrease, androgen receptor activation’ (KE-1614 in AOP Wiki) specifically focuses on decreased activation of the AR in vivo, while most methods that can be used to measure AR activity are carried out in vitro. Indirect information about this KE may, for example, be provided from assays showing in vitro AR antagonism, decreased in vitro or in vivo testosterone production/levels, or decreased in vitro or in vivo dihydrotestosterone (DHT) production/levels.
The KER is not directly applicable to humans as both sexes have two nipples, and there is no known effect of androgens on their development (Schwartz et al., 2021). However, NR is a clear readout of reduced androgen action, impaired fetal masculinisation and disrupted sexual differentiation during development, which is relevant to humans, mammals (Schwartz et al., 2021), and vertebrates more broadly (Ogino et al., 2023). It is included as a mandatory endpoint in several rodent OECD Test Guidelines (OECD, 2025a, 2025b, 2025c) and, in OECD GD 151, is considered an adverse outcome applicable to the setting of Points of Departure for use in human health risk assessment (OECD, 2013). NR can also be used as an indicator of anti-androgenicity in mammals and vertebrates in the environment due to the conserved nature of the AR and its implication in sexual differentiation across species (Ogino et al., 2023).

Evidence collection:
A systematic weight-of-evidence approach was applied to collect, evaluate, extract, and integrate evidence from in vivo studies (Figure 1, 71z732d7be_KER_3348_figure_1.png (752×296)).
Search terms and search strings were developed for PubMed and Web of Science.
PubMed:
("androgen receptor*" OR "testosterone receptor*" OR "receptors, androgen"[MeSH Terms] OR "androgen*" OR "testosterone*" OR "dihydrotestosterone*" OR "androgens"[MeSH Terms] OR "androgen antagonists"[MeSH Terms]) AND ("nipple*" OR "areola*")
Web of Science:
("androgen receptor*" OR "testosterone receptor*" OR "androgen*" OR "testosterone*" OR "dihydrotestosterone*") AND ("nipple*" OR "areola*")
Literature searches in PubMed and Web of Science were performed on January 16, 2024. The obtained publications were imported into RAYYAN software (https://www.rayyan.ai) and duplicates were removed, resulting in 376 publications (Figure 1).
The following inclusion and exclusion criteria were used for screening the titles and abstracts in RAYYAN.
Inclusion criteria:
- Primary literature on
- exposure to androgenic or antiandrogenic compounds and nipple/areola retention as an outcome in in vivo studies in mammals
- measurement of androgen levels, AR activity or other androgen biomarkers, and nipple/areola retention in in vivo studies in mammals
- In vitro and in vivo mechanistic studies on nipple/areola retention
- Reviews on nipple/areola retention
Exclusion criteria:
- Not in English
- Abstracts and other non-full-text publications
139 publications were included based on the screening of the titles and abstracts by two reviewers. In addition, 21 publications from the reference lists of two previous reviews on NR were included (Pedersen et al., 2022; Schwartz et al., 2021).
Data extraction and study quality assessment for in vivo studies on nipple/areola retention
Information on six model substances was included to cover different mechanisms leading to reduced androgen receptor (AR) activation, including AR antagonism and decreased production of testosterone or dihydrotestosterone (DHT). The model substances were: DEHP, DBP, finasteride, flutamide, procymidone, or vinclozolin. Thus, full-text publications on in vivo studies of effects on NR in mammals after prenatal exposure to DEHP, DBP, finasteride, flutamide, procymidone, or vinclozolin were analysed by one reviewer per model substance. In short, data from the publications was extracted into an Excel template. Studies were divided into different datasets if different rat strains, exposure windows or time points for observation of NR were used. The reliability of the datasets was assessed using the SciRAP tool (http://www.scirap.org). In addition to the guidance for evaluation of each methodological quality criterion available in the SciRAP tool, specific considerations were developed and applied in this case and are listed in Table 1 in Appendix 1 (56ltlyy5fk_KER_3348_Appendix_1.pdf).
For each dataset, the result of the SciRAP evaluation was translated into reliability categories using the principles laid out in Table 1.
Table 1. Principles for translation of SciRAP evaluation results to reliability categories.
Reliability Category | Principles
1. Reliable without restriction | SciRAP methodological quality Score > 80 and all key criteria* are “Fulfilled” and there are no deficiencies in the non-key criteria that might affect study reliability.
2. Reliable with restrictions | SciRAP methodological quality Score > 65 and one or several of the key criteria are “Partially Fulfilled”, or there are minor deficiencies in the non-key criteria that might affect study reliability.
3. Not reliable | SciRAP methodological quality Score < 65 or one or several of the key criteria are “Not Fulfilled”, or there are major deficiencies in the non-key criteria that affect reliability.
4. Not assignable | Two or more of the key criteria are “Not Determined”
*Key criteria are criteria judged as specifically critical for the reliability of the data in a certain case and are determined a priori. The following five SciRAP criteria for methodological quality were considered as key criteria: A concurrent negative control group was included; The timing and duration of administration were appropriate for investigating the included endpoints; Measurements were collected at suitable time points in order to generate sensitive, valid, and reliable data; A sufficient number of animals per dose group were subjected to separate tests/data collection/measurements to generate reliable and valid results; and The statistical methods have been clearly described and do not seem inappropriate, unusual or unfamiliar.
The level of confidence in the overall data for each substance was categorised using the principles laid out in Table 2.
Table 2. Principles for categorisation of the level of confidence.
Level of confidence | Principles for Categorisation**
Strong | Effects were observed in one or more datasets judged as reliable without restriction or reliable with restriction; there are no conflicting results from datasets judged as reliable with or without restriction. OR Effects were observed in one or more datasets judged as reliable without restriction or reliable with restriction, but conflicting results, i.e. no or opposite effects were observed in other datasets judged as reliable with or without restriction. However, conflicts in results could be explained by differences in study design, for example, different exposure periods, doses or animal species or cell models.
Moderate | Effects were observed in one or more datasets judged as reliable without restriction or reliable with restriction, but conflicting results, i.e., no or opposite effects were observed in other datasets judged as reliable with or without restriction. Conflicts of results could not be explained by differences in study design, for example, different exposure periods, doses, or animal species or cell models. Effects were observed in at least half of the datasets.
Weak | Effects were observed in one or more datasets judged as reliable without restriction or reliable with restriction but conflicting results, i.e., no or opposite effects were observed in other datasets judged as reliable with or without restriction. Conflicts of results could not be explained by differences in study design, for example, different exposure periods, doses or animal species or cell models. Effects were observed in fewer than half of the datasets. OR Effects were only observed in one or more datasets judged as not reliable or not assignable.
No effect | No effects were observed in any of the datasets reviewed.
**Conflicting results from datasets judged as not reliable did not impact the categorisation.
Identification of studies on the mechanistic understanding of substances causing increased nipple/areola retention
Relevant studies describing mechanisms for the substances flutamide, procymidone, vinclozolin, finasteride and DEHP were derived from the empirical evidence for the shared upstream KE decreased AR activation described recently for KER 2820 (Holmer et al., 2024). For DBP, which was not used as a model substance in KER 2820, studies describing mechanisms were identified from 1) the publications included on the in vivo studies of DBP in this KER and 2) publications on mechanisms of DEHP and DBP included in (Holmer et al., 2024).

Biological plausibility:
The biological plausibility for this KER is judged to be high based on the following:
- Sexual differentiation happens in fetal life. The testes are developed and start to produce testosterone that is converted in other tissues by the enzyme 5-alpha-reductase to the more potent androgen dihydrotestosterone (DHT). Both hormones bind and activate the nuclear receptor and transcription factor AR, which in turn drives the masculinization of the male fetus (Schwartz et al., 2021; Welsh et al., 2014).
- Fetal masculinization depends on the activation of androgen signalling during a critical time window, the masculinization programming window (MPW), which is observed around, embryonic day 14.5-17.5 in mice (Amato et al., 2022), gestational day (GD) 16-20 in rats and presumably gestation weeks (GWs) 8-14 in humans (Welsh et al., 2008).
- The fetal masculinization process involves a range of tissues and organs, including the nipple anlagen in rats and mice. In humans, both sexes have two nipples. In contrast, common laboratory mice and rats are sexually dimorphic, with females having 12 (rats) and 10 (mice) nipples and males generally having none (Mayer et al., 2008; Schwartz et al., 2021). In both male and female mouse embryos, stem cells differentiate into a mammary gland, with nipple anlagen being visible by embryonic day 11.5 (Mayer et al., 2008). In male embryos, the presence of androgen leads the nipple anlagen to regress a few days later (Kratochwil, 1977; Kratochwil & Schwartz, 1976) . The androgen responsiveness in the nipple anlagen is rather short, in mice starting late embryonic day 13, with loss of responsiveness on embryonic day 15 (Imperato-McGinley et al., 1986; Kratochwil, 1977) and thus roughly following the timing of the MPW.
- Nipple formation is inhibited in female mice and rat fetuses exposed to androgens during gestation (Goldman et al., 1976; Greene et al., 1941; Imperato-McGinley et al., 1986).
- Male Tfm-mutant mice, which are insensitive to androgens and believed to be so due to a nonfunctional androgen receptor, present with retained nipples (Kratochwil & Schwartz, 1976).
- Multiple mechanisms of action may potentially lead to nipple retention in male mouse and rat offspring. DHT is the main androgen responsible for nipple/areola regression through interaction with AR in the nipple anlagen (Imperato-McGinley et al., 1986). Inhibition of testosterone synthesis or inhibition of DHT to testosterone conversion, increased metabolism of androgens, or direct interference with AR activation may thus all lead to nipple/areola retention (Imperato-McGinley et al., 1986; Schwartz et al., 2021).

Empirical evidence:
The empirical support from studies in animals for this KER is judged as high overall.
It should be noted that the KE decreased AR activation (KE 1614 in AOP Wiki) specifically focuses on decreased activation of the AR in vivo, with no methods currently available to measure this. Examples of assays that provide indirect information about KE 1614 are described in upstream MIE/KEs.
The empirical evidence for this KER from animal studies in vivo is based on studies using six different substances that result in decreased AR activation by different mechanisms. Flutamide, procymidone and vinclozolin bind to the AR and inhibit the receptor activity and thereby act as AR antagonists, see MIE 26. Finasteride inhibits the 5-alpha-reductase enzyme that converts testosterone to DHT, see MIE 1617. DEHP and DBP exposure during prenatal development in rats results in reduced fetal testosterone levels, see KE-2298 and KE1690. (MIE 26, MIE 1617 and KE 1690 can be found in AOP-Wiki).
The evidence for the upstream KE is mainly based on data from in vitro assays (AR antagonism or 5-alpha-reductase inhibition in vitro), whereas the evidence for the downstream KE is based on in vivo studies, and there is generally no evidence for both KEs from the same study. However, decreased testosterone levels can be measured in vivo, and (Howdeshell et al., 2007; Martino-Andrade et al., 2009) measured the effect of developmental phthalate exposure on both testosterone levels and nipple/areola retention (see the section about “Dose concordance”).
The empirical evidence for the six substances is summarised in Table 3.
Table 3. Summary of empirical evidence for decreased androgen receptor activation, leading to increased nipple/areola retention. References for the studies supporting the empirical evidence are found in the section “Evidence for decreased AR activation (KE 1614) by flutamide, procymidone, and vinclozolin, finasteride, DEHP and DBP” and in Table 4 in Appendix 2 (5yw914oi7s_KER_3348_Appendix_2.pdf).
Stressor(s) | Upstream effect (decreased AR activation) | Downstream effect (Increased nipple/areola retention)
Flutamide | AR antagonism in in vitro assay, receptor binding and transactivation assays | Increased NR in males after prenatal exposure in studies in rat
Procymidone | AR antagonism in in vitro assay receptor binding and transactivation assays | Increased NR in males after prenatal exposure in studies in rat
Vinclozolin | AR antagonism in in vitro assay receptor binding and transactivation assays | Increased NR in males after prenatal exposure in studies in rat
Finasteride | Inhibition of 5-alpha-reductase enzyme in in vitro assays | Increased NR in males after prenatal exposure in studies in rat
DEHP | Reduced production of testosterone in fetal testis measured in ex vivo testis assays, reduced testosterone levels in testis, and reduced fetal plasma or serum testosterone levels | Increased NR in males after prenatal exposure in studies in rat
DBP | Reduced production of testosterone in fetal testis measured in ex vivo testis assays and reduced testosterone levels in fetal testis | Increased NR in males after prenatal exposure in studies in rat
From Table 3, it can be deduced that fetal exposure to substances known to decrease androgen receptor activation through antagonism of the AR (vinclozolin, procymidone, flutamide), inhibition of testosterone synthesis (DEHP, DBP) or inhibition of the conversion of testosterone to DHT (finasteride), results in increased nipple/areola retention in rat male offspring.
Evidence for decreased AR activation (KE 1614) by flutamide, procymidone, vinclozolin, finasteride, DEHP and DBP.
Flutamide, a pharmaceutical, binds the AR and inhibits its activity, thereby acting as an AR antagonist. It has been used as an antiandrogen for the treatment of prostate cancer and is used as a reference chemical for antiandrogenic activity in the AR transactivation assays in the OECD test guideline No 458 (Goldspiel & Kohler, 1990; Labrie, 1993; OECD, 2023; Simard et al., 1986)
Procymidone and vinclozolin are fungicides that have been shown to be AR antagonists. Procymidone binds to the AR and inhibits the agonist binding, as shown in AR binding assays using rat prostate cytosol (Hosokawa et al., 1993) or AR transfected cells (Ostby et al., 1999). Procymidone also inhibits agonist activated transcription in AR reporter assays (Hass et al., 2012; Kojima et al., 2004; Orton et al., 2011; Ostby et al., 1999; Scholze et al., 2020). Vinclozolin binds to the AR and inhibits the agonist binding, as shown in AR binding assays using rat epididymis cytosol (Kelce & Wilson, 1997) or AR transfected cells (Wong et al., 1995). Vinclozolin also inhibits agonist activated transcription in AR reporter assays (Euling, 2002; Kojima et al., 2004; Molina-Molina et al., 2006; Orton et al., 2011; Scholze et al., 2020; Shimamura et al., 2002; Wong et al., 1995).
Finasteride is a pharmaceutical that inhibits the 5-alpha-reductase enzyme that converts testosterone to DHT. Finasteride is used to treat benign prostatic hypertrophy (Andersson & Russell, 1990; Stoner, 1990; Wood & Rittmaster, 1994).
Prenatal exposure to DEHP in rats has been shown to reduce the production of testosterone in fetal testis measured in ex vivo testis assays, and to reduce testosterone levels in testis and in fetal plasma and serum (Borch et al., 2006; Borch J et al., 2004; Culty et al., 2008; Hannas et al., 2011, 2012; Howdeshell et al., 2007; Klinefelter et al., 2012; Parks, 2000; VO et al., 2009; Wilson et al., 2004, 2007). Conversely, prenatal DEHP exposure did not result in any effects on testosterone levels in the testis at PND1 in one study by Andrade et al. (2006) (Andrade et al., 2006). Similar to DEHP, prenatal exposure to DBP has been shown to reduce the production of testosterone in fetal rat testis measured in ex vivo testis studies (Howdeshell et al., 2007; Wilson et al., 2004) and reduce testosterone levels in the fetal rat testis (Martino-Andrade et al., 2009). The precise underlying mechanism for these effects of DEHP and DPB is presently unknown.
Evidence for increased nipple/areola retention in males (AO-1786) by prenatal exposure to flutamide, procymidone, vinclozolin, finasteride, DEHP and DBP.
All datasets that were used for the weight of evidence assessment were judged as reliable without or with restriction. The majority of datasets assessed showed an increased nipple/areola retention in male offspring after gestational exposure. The conclusion was that the level of confidence was strong for all six substances. The studies are summarised in Table 4 in Appendix 2, 5yw914oi7s_KER_3348_Appendix_2.pdf
Dose concordance
Dose concordance is challenging to assess for this KER since in vivo AR activity is currently not possible to measure but can only be inferred indirectly by measures of upstream events. In some studies, fetal (testicular) testosterone levels during, or close to, the fetal masculinization programming window are measured in a subset of animals exposed similarly to those investigated for NR postnatally. Such information may inform on dose concordance if more doses are included.
In a rat in utero exposure study (GD13-21) with DPB and DEHP, testosterone levels in the fetal testes were investigated at GD21, and NR was investigated at PND13 (Martino-Andrade et al., 2009). For DBP, both reduced testosterone levels in fetal testes and NR were observed at 500 mg/kg/d, whereas no effect on NR and only a slight non-significant reduction of testosterone was observed at the lower dose (100 mg/kg/d). For DEHP, a slight but non-significant decrease in testosterone levels in fetal rat testis was observed after exposure to 150 mg/kg/d DEHP, with no effects on nipple/areola retention.
Such data could suggest dose concordance for this part of the KER, although the evidence for this is not strong.
Temporal concordance
Temporal concordance can only be considered from a theoretical perspective since the downstream event, increased NR, is a result of disruption to normal regression of nipple anlagen in male rodents induced during a short window of gestational development (in mice of approximately 2 days) but usually measured at PND12-14 in rats. Earlier than this, the areolae are not yet visible through the skin and later than this, the animals grow fur and need to be shaved for proper examination. This is supported by several of the studies in the empirical evidence, where the test substance was administered during a short period during gestation and nipple retention was observed postnatally.
Based on current knowledge, it is understood that the upstream event – decreased AR activation in vivo – takes place minutes to hours after exposure to an anti-androgenic substance. If a substance decreases AR activation through inhibition of the AR, the upstream event is expected to happen immediately after exposure. If a substance decreases androgen receptor activation through inhibition of testosterone synthesis, the upstream event is expected to happen minutes to hours after the exposure.

Uncertainties and inconsistencies:
For DEHP and DBP, there were some inconsistencies in the empirical evidence, but they could be explained by differences in study designs and uncertainties in measurements (see Appendix 1). Some uncertainty is imposed by the poorly supported dose-concordance. However, the dose-concordance is well supported by the current understanding of biological processes.

Known modulating factors:
A well established modulating factor for androgen action is genetic variations in the AR, which decrease the function of the receptor. For example, longer CAG repeat lengths have been associated with decreased AR activation (Chamberlain et al., 1994; Tut et al., 1997). Rat strain is another important modulating factor, with studies showing that the Long-Evans Hooded rat is less sensitive to nipple/areola retention than the Sprague-Dawley rat (Wolf et al., 1999; You et al., 1998)

Quantitative understanding:
The quantitative understanding of the linkage is low. This is a consequence of it not being possible to measure the upstream and the downstream events in the same study.

Response-response relationship:
The difficulties in extrapolating potency from in vitro to in vivo studies were exemplified by a comparison of the effects of pyrifluquinazon and bisphenol C in vitro and in utero. In vitro, bisphenol C antagonized the androgen receptor with a much higher potency than pyrifluquinazon, but in vivo the potencies were reversed with pyrifluquinazon exposure leading to NR at lower exposure levels than bisphenol C (Gray et al., 2019).

Time scale:
AR activation operates on a time-scale of minutes. The AR is a ligand-activated nuclear receptor and transcription factor. Upon ligand binding a conformational change and subsequent dimerization of the AR takes place within 3-6 minutes (Schaufele et al., 2005). Nuclear translocation (Nightingale et al., 2003) and promoter interactions occur within 15 minutes of ligand binding, and RNA polymerase II and coactivator recruitment are then proposed to occur transiently with cycles of approximately 90 minutes (Kang et al., 2002).
For the downstream event, the time-scale for observing a measurable effect on nipple/areola retention is closer to days and weeks, depending on species. For instance, in mice the nipple anlage are responsive to androgen action at embryonic day 13-15, while a sexual dimorphism of the nipples/areolas can first be observed after birth (Imperato-McGinley et al., 1986) .

Feedback loops:
Not relevant for this KER.

Taxonomic applicability:
Taxonomic
The KER is considered directly applicable to rats and mice, in which males normally have no nipples due to high levels of androgens during development, leading to regression of nipple anlagen. The empirical evidence supports the relevance to rats, whereas the relevance in mice is assumed based on knowledge about developmental biology in this species. Applicability may extend to most rodents.
While NR is not directly translatable to humans, it serves as a clear indicator of diminished androgen activity causing disrupted fetal masculinisation and sexual differentiation during development - an effect considered relevant to mammals, humans (Schwartz et al., 2021), and vertebrates more broadly (Ogino et al., 2023). NR is included as a mandatory endpoint in several rodent OECD Test Guidelines (OECD 2025a; OECD 2025b, OECD 2025c) and in OECD GD 151 considered an adverse outcome applicable to the setting of Points of Departure for use in human health risk assessment (OECD, 2013). NR can also be used as an indicator of anti-androgenicity in mammals and vertebrates in the environment due to the conserved nature of the AR and its implication in sexual differentiation across species (Ogino et al., 2023).
Life stage
Programming of nipple/areola regression in males occurs during a short window of sensitivity to androgens in the nipple anlagen during fetal life. This takes place in rats around embryonic days 13-15 (Imperato-McGinley et al., 1986), which is, therefore, the relevant window of exposure. The relevant timing for the investigation of NR is PND12-14 in male rat offspring when the nipples are visible in the female littermates. At this time in development, the nipples/areolas are visible through the skin without excessive fur that may interfere with the investigation (Schwartz et al., 2021). It should be mentioned that though the occurrence of nipples/areolas in male offspring is believed to be relatively stable throughout life, it may be responsive to postnatal changes. Permanent nipple/areola retention is observed in some but not all in utero exposure studies with antiandrogens inducing nipple/areola retention at PND 12-14. Most of the differences between studies seem explainable by the window of exposure, dose levels and methods for investigation used, but the responsiveness of nipple/areola retention to postnatal changes remains to be fully explored (Schwartz et al., 2021).
Sex
Data presented in this KER support that disruption of androgen action during fetal life can lead to increased nipple/areola retention in male rat offspring. Since female mice and rat offspring, in general, have 10 (mice) or 12 (rats) nipples at the relevant time of investigation, increased nipple/areola retention at that time point is not a relevant endpoint for females.

References:
Amato, C. M., Yao, H. H.-C., & Zhao, F. (2022). One Tool for Many Jobs: Divergent and Conserved Actions of Androgen Signaling in Male Internal Reproductive Tract and External Genitalia. Frontiers in Endocrinology, 13. https://doi.org/10.3389/fendo.2022.910964
Andersson, S., & Russell, D. W. (1990). Structural and biochemical properties of cloned and expressed human and rat steroid 5 alpha-reductases. Proceedings of the National Academy of Sciences, 87(10), 3640–3644. https://doi.org/10.1073/pnas.87.10.3640
Andrade, A. M., Grande, S. W., Talsness, C. E., Grote, K., & Chahoud, I. (2006). Developmental exposure to high and low doses of di-(2-ethylhexyl) phthalate (DEHP); Effects on male rat offspring. NAUNYN-SCHMIEDEBERGS ARCHIVES OF PHARMACOLOGY, 372, 100–101.
Barlow, N. J., McIntyre, B. S., & Foster, P. M. D. (2004). Male reproductive tract lesions at 6, 12, and 18 months of age following in utero exposure to di(n-butyl) phthalate. TOXICOLOGIC PATHOLOGY, 32(1), 79–90. https://doi.org/10.1080/01926230490265894
Borch, J., Axelstad, M., Vinggaard, A. M., & Dalgaard, M. (2006). Diisobutyl phthalate has comparable anti-androgenic effects to di-n-butyl phthalate in fetal rat testis. Toxicology Letters, 163(3), 183–190. https://doi.org/10.1016/j.toxlet.2005.10.020
Borch J, Ladefoged O, Hass U, & Vinggaard AM. (2004). Steroidogenesis in fetal male rats is reduced by DEHP and DINP, but endocrine effects of DEHP are not modulated by DEHA in fetal, prepubertal and adult male rats. Reproductive Toxicology (Elmsford, N.Y.), 18(1), 53–61. https://doi.org/10.1016/j.reprotox.2003.10.011
Chamberlain, N. L., Driver, E. D., & Miesfeld, R. L. (1994). The length and location of CAG trinucleotide repeats in the androgen receptor N-terminal domain affect transactivation function. Nucleic Acids Research, 22(15), 3181–3186. https://doi.org/10.1093/nar/22.15.3181
Christiansen S, Scholze M, Dalgaard M, Vinggaard AM, Axelstad M, Kortenkamp A, & Hass U. (2009). Synergistic disruption of external male sex organ development by a mixture of four antiandrogens. Environmental Health Perspectives, 117(12), 1839–1846. https://doi.org/10.1289/ehp.0900689
Christiansen S, Boberg J, Axelstad M, Dalgaard M, Vinggaard AM, Metzdorff SB, & Hass U. (2010). Low-dose perinatal exposure to di(2-ethylhexyl) phthalate induces anti-androgenic effects in male rats. Reproductive Toxicology (Elmsford, N.Y.), 30(2), 313–321. https://doi.org/10.1016/j.reprotox.2010.04.005
Clewell, R. A., Thomas, A., Willson, G., Creasy, D. M., & Andersen, M. E. (2013). A dose response study to assess effects after dietary administration of diisononyl phthalate (DINP) in gestation and lactation on male rat sexual development. REPRODUCTIVE TOXICOLOGY, 35, 70–80. https://doi.org/10.1016/j.reprotox.2012.07.008
Culty, M., Thuillier, R., Li, W., Wang, Y., Martinez-Arguelles, D. B., Benjamin, C. G., Triantafilou, K. M., Zirkin, B. R., & Papadopoulos, V. (2008). In Utero Exposure to Di-(2-ethylhexyl) Phthalate Exerts Both Short-Term and Long-Lasting Suppressive Effects on Testosterone Production in the Rat1. Biology of Reproduction, 78(6), 1018–1028. https://doi.org/10.1095/biolreprod.107.065649
Euling, S. Y. (2002). Response-Surface Modeling of the Effect of 5alpha-Dihydrotestosterone and Androgen Receptor Levels on the Response to the Androgen Antagonist Vinclozolin. Toxicological Sciences, 69(2), 332–343. https://doi.org/10.1093/toxsci/69.2.332
Fussell KC, Schneider S, Buesen R, Groeters S, Strauss V, Melching-Kollmuss S, & van Ravenzwaay B. (2015). Investigations of putative reproductive toxicity of low-dose exposures to flutamide in Wistar rats. Archives of Toxicology, 89(12), 2385–2402. https://doi.org/10.1007/s00204-015-1622-6
Goldman AS, Shapiro B, & Neumann F. (1976). Role of testosterone and its metabolites in the differentiation of the mammary gland in rats. Endocrinology, 99(6), 1490–1495. https://doi.org/10.1210/endo-99-6-1490
Goldspiel, B. R., & Kohler, D. R. (1990). Flutamide: An Antiandrogen for Advanced Prostate Cancer. DICP, 24(6), 616–623. https://doi.org/10.1177/106002809002400612
Gray LE Jr, Ostby J, Furr J, Price M, Veeramachaneni DN, & Parks L. (2000). Perinatal exposure to the phthalates DEHP, BBP, and DINP, but not DEP, DMP, or DOTP, alters sexual differentiation of the male rat. Toxicological Sciences : An Official Journal of the Society of Toxicology, 58(2), 350–365. https://doi.org/10.1093/toxsci/58.2.350
Gray LE Jr, Barlow NJ, Howdeshell KL, Ostby JS, Furr JR, & Gray CL. (2009). Transgenerational effects of Di (2-ethylhexyl) phthalate in the male CRL:CD(SD) rat: added value of assessing multiple offspring per litter. Toxicological Sciences : An Official Journal of the Society of Toxicology, 110(2), 411–425. https://doi.org/10.1093/toxsci/kfp109
Gray, L. E., Furr, J. R., Conley, J. M., Lambright, C. S., Evans, N., Cardon, M. C., Wilson, V. S., Foster, P. M., & Hartig, P. C. (2019). A Conflicted Tale of Two Novel AR Antagonists in Vitro and in Vivo: Pyrifluquinazon Versus Bisphenol C. Toxicological Sciences, 168(2), 632–643. https://doi.org/10.1093/toxsci/kfz010
Greene, R. R., Burrill, M. W., & Ivy, A. C. (1941). Experimental intersexuality: The effects of combined estrogens and androgens on the embryonic sexual development of the rat. Journal of Experimental Zoology, 87(2), 211–232. https://doi.org/10.1002/jez.1400870203
Hannas, B. R., Furr, J., Lambright, C. S., Wilson, V. S., Foster, P. M. D., & Gray, L. E. (2011). Dipentyl Phthalate Dosing during Sexual Differentiation Disrupts Fetal Testis Function and Postnatal Development of the Male Sprague-Dawley Rat with Greater Relative Potency than Other Phthalates. Toxicological Sciences, 120(1), 184–193. https://doi.org/10.1093/toxsci/kfq386
Hannas, B. R., Lambright, C. S., Furr, J., Evans, N., Foster, P. M. D., Gray, E. L., & Wilson, V. S. (2012). Genomic Biomarkers of Phthalate-Induced Male Reproductive Developmental Toxicity: A Targeted RT-PCR Array Approach for Defining Relative Potency. Toxicological Sciences, 125(2), 544–557. https://doi.org/10.1093/toxsci/kfr315
Hass U, Scholze M, Christiansen S, Dalgaard M, Vinggaard AM, Axelstad M, Metzdorff SB, & Kortenkamp A. (2007). Combined exposure to anti-androgens exacerbates disruption of sexual differentiation in the rat. Environmental Health Perspectives, 115, 122–128. https://doi.org/10.1289/ehp.9360
Hass U, Boberg J, Christiansen S, Jacobsen PR, Vinggaard AM, Taxvig C, Poulsen ME, Herrmann SS, Jensen BH, Petersen A, Clemmensen LH, & Axelstad M. (2012). Adverse effects on sexual development in rat offspring after low dose exposure to a mixture of endocrine disrupting pesticides. Reproductive Toxicology (Elmsford, N.Y.), 34(2), 261–274. https://doi.org/10.1016/j.reprotox.2012.05.090
Hellwig J, van Ravenzwaay B, Mayer M, & Gembardt C. (2000). Pre- and postnatal oral toxicity of vinclozolin in Wistar and Long-Evans rats. Regulatory Toxicology and Pharmacology : RTP, 32(1), 42–50. https://doi.org/10.1006/rtph.2000.1400
Holmer, M. L., Zilliacus, J., Draskau, M. K., Hlisníková, H., Beronius, A., & Svingen, T. (2024). Methodology for developing data-rich Key Event Relationships for Adverse Outcome Pathways exemplified by linking decreased androgen receptor activity with decreased anogenital distance. Reproductive Toxicology, 128, 108662. https://doi.org/10.1016/j.reprotox.2024.108662
Hosokawa S, Murakami M, Ineyama M, Yamada T, Yoshitake A, Yamada H, Miyamoto J. The affinity of procymidone to androgen receptor in rats and mice. J Toxicol Sci. 1993 May;18(2):83-93. doi: 10.2131/jts.18.83. PMID: 8331696.
Howdeshell, K. L., Furr, J., Lambright, C. R., Rider, C. V., Wilson, V. S., & Gray, L. E. (2007). Cumulative Effects of Dibutyl Phthalate and Diethylhexyl Phthalate on Male Rat Reproductive Tract Development: Altered Fetal Steroid Hormones and Genes. Toxicological Sciences, 99(1), 190–202. https://doi.org/10.1093/toxsci/kfm069
Imperato-McGinley J, Binienda Z, Gedney J, & Vaughan ED Jr. (1986). Nipple differentiation in fetal male rats treated with an inhibitor of the enzyme 5 alpha-reductase: definition of a selective role for dihydrotestosterone. Endocrinology, 118(1), 132–137. https://doi.org/10.1210/endo-118-1-132
Jarfelt K, Dalgaard M, Hass U, Borch J, Jacobsen H, & Ladefoged O. (2005). Antiandrogenic effects in male rats perinatally exposed to a mixture of di(2-ethylhexyl) phthalate and di(2-ethylhexyl) adipate. Reproductive Toxicology (Elmsford, N.Y.), 19(4), 505–515. https://doi.org/10.1016/j.reprotox.2004.11.005
Kang, H.-Y., Huang, K.-E., Chang, S. Y., Ma, W.-L., Lin, W.-J., & Chang, C. (2002). Differential Modulation of Androgen Receptor-mediated Transactivation by Smad3 and Tumor Suppressor Smad4. Journal of Biological Chemistry, 277(46), 43749–43756. https://doi.org/10.1074/jbc.M205603200
Kelce, W. R., & Wilson, E. M. (1997). Environmental antiandrogens: Developmental effects, molecular mechanisms, and clinical implications. JOURNAL OF MOLECULAR MEDICINE-JMM, 75(3), 198–207. https://doi.org/10.1007/s001090050104
Klinefelter, G. R., Laskey, J. W., Winnik, W. M., Suarez, J. D., Roberts, N. L., Strader, L. F., Riffle, B. W., & Veeramachaneni, D. N. R. (2012). Novel molecular targets associated with testicular dysgenesis induced by gestational exposure to diethylhexyl phthalate in the rat: a role for estradiol. REPRODUCTION, 144(6), 747–761. https://doi.org/10.1530/REP-12-0266
Kojima, H., Katsura, E., Takeuchi, S., Niiyama, K., & Kobayashi, K. (2004). Screening for estrogen and androgen receptor activities in 200 pesticides by in vitro reporter gene assays using Chinese hamster ovary cells. Environmental Health Perspectives, 112(5), 524–531. https://doi.org/10.1289/ehp.6649
Kratochwil, K. (1977). Development and loss of androgen responsiveness in the embryonic rudiment of the mouse mammary gland. Developmental Biology, 61(2), 358–365. https://doi.org/10.1016/0012-1606(77)90305-0
Kratochwil, K., & Schwartz, P. (1976). Tissue interaction in androgen response of embryonic mammary rudiment of mouse: identification of target tissue for testosterone. Proceedings of the National Academy of Sciences, 73(11), 4041–4044. https://doi.org/10.1073/pnas.73.11.4041
Labrie, F. (1993). Mechanism of action and pure antiandrogenic properties of flutamide. Cancer, 72(12 Suppl), 3816–3827. https://doi.org/10.1002/1097-0142(19931215)72:12+<3816::aid-cncr2820721711>3.0.co;2-3
Martino-Andrade AJ, Morais RN, Botelho GG, Muller G, Grande SW, Carpentieri GB, Leão GM, & Dalsenter PR. (2009). Coadministration of active phthalates results in disruption of foetal testicular function in rats. International Journal of Andrology, 32(6), 704–712. https://doi.org/10.1111/j.1365-2605.2008.00939.x
Matsuura I, Saitoh T, Tani E, Wako Y, Iwata H, Toyota N, Ishizuka Y, Namiki M, Hoshino N, Tsuchitani M, Ikeda Y. Evaluation of a two-generation reproduction toxicity study adding endpoints to detect endocrine disrupting activity using lindane. J Toxicol Sci. (2005) Dec;30 Spec No.:135-161. doi: 10.2131/jts.30.s135. PMID: 16641539.
Mayer, J. A., Foley, J., De La Cruz, D., Chuong, C. M., & Widelitz, R. (2008). Conversion of the nipple to hair-bearing epithelia by lowering bone morphogenetic protein pathway activity at the dermal-epidermal interface. The American Journal of Pathology, 173(5), 1339–1348. https://doi.org/10.2353/AJPATH.2008.070920
McIntyre BS, Barlow NJ, & Foster PM. (2001). Androgen-mediated development in male rat offspring exposed to flutamide in utero: permanence and correlation of early postnatal changes in anogenital distance and nipple retention with malformations in androgen-dependent tissues. Toxicological Sciences : An Official Journal of the Society of Toxicology, 62(2), 236–249. https://doi.org/10.1093/toxsci/62.2.236
Molina-Molina JM, Hillenweck A, Jouanin I, Zalko D, Cravedi JP, Fernández MF, Pillon A, Nicolas JC, Olea N, Balaguer P. Steroid receptor profiling of vinclozolin and its primary metabolites. Toxicol Appl Pharmacol. 2006 Oct 1;216(1):44-54. doi: 10.1016/j.taap.2006.04.005. Epub 2006 Jun 5. PMID: 16750840.
Moore RW, Rudy TA, Lin TM, Ko K, & Peterson RE. (2001). Abnormalities of sexual development in male rats with in utero and lactational exposure to the antiandrogenic plasticizer Di(2-ethylhexyl) phthalate. Environmental Health Perspectives, 109(3), 229–237. https://doi.org/10.1289/ehp.01109229
Mylchreest E, Wallace DG, Cattley RC, & Foster PM. (2000). Dose-dependent alterations in androgen-regulated male reproductive development in rats exposed to Di(n-butyl) phthalate during late gestation. Toxicological Sciences : An Official Journal of the Society of Toxicology, 55(1), 143–151. https://doi.org/10.1093/toxsci/55.1.143
Nightingale, J., Chaudhary, K. S., Abel, P. D., Stubbs, A. P., Romanska, H. M., Mitchell, S. E., Stamp, G. W. H., & Lalani, E.-N. (2003). Ligand Activation of the Androgen Receptor Downregulates E-Cadherin-Mediated Cell Adhesion and Promotes Apoptosis of Prostatic Cancer Cells. Neoplasia, 5(4), 347–361. https://doi.org/10.1016/S1476-5586(03)80028-3
OECD (2013), Guidance Document Supporting OECD Test Guideline 443 on the Extended One-Generational Reproductive Toxicity Test, OECD Series on Testing and Assessment, No. 151, OECD Publishing, Paris, ENV/JM/MONO(2013)10
OECD (2023). Test No. 458: Stably Transfected Human Androgen Receptor Transcriptional Activation Assay for Detection of Androgenic Agonist and Antagonist Activity of Chemicals. OECD Guidelines for the Testing of Chemicals, Section 4, OECD Publishing, Paris, https://doi.org/10.1787/9789264264366-en
OECD (2025a), Test No. 443: Extended One-Generation Reproductive Toxicity Study, OECD Guidelines for the Testing of Chemicals, Section 4, OECD Publishing, Paris, https://doi.org/10.1787/9789264185371-en.
OECD (2025b), Test No. 421: Reproduction/Developmental Toxicity Screening Test, OECD Guidelines for the Testing of Chemicals, Section 4, OECD Publishing, Paris, https://doi.org/10.1787/9789264264380-en.
OECD (2025c), Test No. 422: Combined Repeated Dose Toxicity Study with the Reproduction/Developmental Toxicity Screening Test, OECD Guidelines for the Testing of Chemicals, Section 4, OECD Publishing, Paris, https://doi.org/10.1787/9789264264403-en.
Ogino, Y., Ansai, S., Watanabe, E. et al. Evolutionary differentiation of androgen receptor is responsible for sexual characteristic development in a teleost fish. Nat Commun 14, 1428 (2023). https://doi.org/10.1038/s41467-023-37026-6
Orton, F., Rosivatz, E., Scholze, M., & Kortenkamp, A. (2011). Widely Used Pesticides with Previously Unknown Endocrine Activity Revealed as in Vitro Antiandrogens. ENVIRONMENTAL HEALTH PERSPECTIVES, 119(6), 794–800. https://doi.org/10.1289/ehp.1002895
Ostby J, Monosson E, Kelce WR, & Gray LE Jr. (1999). Environmental antiandrogens: low doses of the fungicide vinclozolin alter sexual differentiation of the male rat. Toxicology and Industrial Health, 15(1), 48–64. https://doi.org/10.1177/074823379901500106
Parks, L. G. (2000). The Plasticizer Diethylhexyl Phthalate Induces Malformations by Decreasing Fetal Testosterone Synthesis during Sexual Differentiation in the Male Rat. Toxicological Sciences, 58(2), 339–349. https://doi.org/10.1093/toxsci/58.2.339
Pedersen, E. B., Christiansen, S., & Svingen, T. (2022). AOP key event relationship report: Linking androgen receptor antagonism with nipple retention. In Current Research in Toxicology (Vol. 3). Elsevier B.V. https://doi.org/10.1016/j.crtox.2022.100085
Saillenfait AM, Sabaté JP, & Gallissot F. (2008). Diisobutyl phthalate impairs the androgen-dependent reproductive development of the male rat. Reproductive Toxicology (Elmsford, N.Y.), 26(2), 107–115. https://doi.org/10.1016/j.reprotox.2008.07.006
Saillenfait AM, Sabaté JP, & Gallissot F. (2009). Effects of in utero exposure to di-n-hexyl phthalate on the reproductive development of the male rat. Reproductive Toxicology (Elmsford, N.Y.), 28(4), 468–476. https://doi.org/10.1016/j.reprotox.2009.06.013
Schaufele, F., Carbonell, X., Guerbadot, M., Borngraeber, S., Chapman, M. S., Ma, A. A. K., Miner, J. N., & Diamond, M. I. (2005). The structural basis of androgen receptor activation: Intramolecular and intermolecular amino–carboxy interactions. Proceedings of the National Academy of Sciences, 102(28), 9802–9807. https://doi.org/10.1073/pnas.0408819102
Schneider S, Kaufmann W, Strauss V, & van Ravenzwaay B. (2011). Vinclozolin: a feasibility and sensitivity study of the ILSI-HESI F1-extended one-generation rat reproduction protocol. Regulatory Toxicology and Pharmacology : RTP, 59(1), 91–100. https://doi.org/10.1016/j.yrtph.2010.09.010
Scholze, M., Taxvig, C., Kortenkamp, A., Boberg, J., Christiansen, S., Svingen, T., Lauschke, K., Frandsen, H., Ermler, S., Hermann, S. S., Pedersen, M., Lykkeberg, A. K., Axelstad, M., & Vinggaard, A. M. (2020). Quantitative in Vitro to in Vivo Extrapolation (QIVIVE) for Predicting Reduced Anogenital Distance Produced by Anti-Androgenic Pesticides in a Rodent Model for Male Reproductive Disorders. Environmental Health Perspectives, 128(11), 117005. https://doi.org/10.1289/EHP6774
Schwartz, C. L., Christiansen, S., Hass, U., Ramhøj, L., Axelstad, M., Löbl, N. M., & Svingen, T. (2021). On the Use and Interpretation of Areola/Nipple Retention as a Biomarker for Anti-androgenic Effects in Rat Toxicity Studies. In Frontiers in Toxicology (Vol. 3). Frontiers Media S.A. https://doi.org/10.3389/ftox.2021.730752
Shimamura M, Kodaira K, Kenichi H, Ishimoto Y, Tamura H, Iguchi T. Comparison of antiandrogenic activities of vinclozolin and D,L-camphorquinone in androgen receptor gene transcription assay in vitro and mouse in utero exposure assay in vivo. Toxicology. 2002 May 24;174(2):97-107. doi: 10.1016/s0300-483x(02)00044-6. PMID: 11985887.
Simard, J., Luthy, I., Guay, J., Bélanger, A., & Labrie, F. (1986). Characteristics of interaction of the antiandrogen flutamide with the androgen receptor in various target tissues. Molecular and Cellular Endocrinology, 44(3), 261–270. https://doi.org/10.1016/0303-7207(86)90132-2
Stoner, E. (1990). The clinical development of a 5α-reductase inhibitor, finasteride. The Journal of Steroid Biochemistry and Molecular Biology, 37(3), 375–378. https://doi.org/10.1016/0960-0760(90)90487-6
Test No. 458: Stably Transfected Human Androgen Receptor Transcriptional Activation Assay for Detection of Androgenic Agonist and Antagonist Activity of Chemicals. (2023). OECD. https://doi.org/10.1787/9789264264366-en
Tut, T. G., Ghadessy, F. J., Trifiro, M. A., Pinsky, L., & Yong, E. L. (1997). Long Polyglutamine Tracts in the Androgen Receptor Are Associated with Reduced Trans -Activation, Impaired Sperm Production, and Male Infertility 1. The Journal of Clinical Endocrinology & Metabolism, 82(11), 3777–3782. https://doi.org/10.1210/jcem.82.11.4385
Vo TT, Jung EM, Dang VH, Jung K, Baek J, Choi KC, Jeung EB. Differential effects of flutamide and di-(2-ethylhexyl) phthalate on male reproductive organs in a rat model. J Reprod Dev. 2009 Aug;55(4):400-11. doi: 10.1262/jrd.20220. Epub 2009 Apr 13. PMID: 19367084.
Welsh, M., Saunders, P. T. K., Fisken, M., Scott, H. M., Hutchison, G. R., Smith, L. B., & Sharpe, R. M. (2008). Identification in rats of a programming window for reproductive tract masculinization, disruption of which leads to hypospadias and cryptorchidism. JOURNAL OF CLINICAL INVESTIGATION, 118(4), 1479–1490. https://doi.org/10.1172/JCI34241
Welsh, M., Suzuki, H., & Yamada, G. (2014). The Masculinization Programming Window. In O. Hiort & S. F. Ahmed (Eds.), UNDERSTANDING DIFFERENCES AND DISORDERS OF SEX DEVELOPMENT (DSD) (Vol. 27, pp. 17–27). https://doi.org/10.1159/000363609
Wilson, V. S., Lambright, C., Furr, J., Ostby, J., Wood, C., Held, G., & Gray, L. E. (2004). Phthalate ester-induced gubernacular lesions are associated with reduced insl3 gene expression in the fetal rat testis. Toxicology Letters, 146(3), 207–215. https://doi.org/10.1016/j.toxlet.2003.09.012
Wilson, V. S., Howdeshell, K. L., Lambright, C. S., Furr, J., & Earl Gray, L. (2007). Differential expression of the phthalate syndrome in male SpragueDawley and Wistar rats after in utero DEHP exposure. Toxicology Letters, 170(3), 177–184. https://doi.org/10.1016/j.toxlet.2007.03.004
Wolf C Jr, Lambright C, Mann P, Price M, Cooper RL, Ostby J, Gray LE Jr. Administration of potentially antiandrogenic pesticides (procymidone, linuron, iprodione, chlozolinate, p,p'-DDE, and ketoconazole) and toxic substances (dibutyl- and diethylhexyl phthalate, PCB 169, and ethane dimethane sulphonate) during sexual differentiation produces diverse profiles of reproductive malformations in the male rat. Toxicol Ind Health. 1999 Jan-Mar;15(1-2):94-118. doi: 10.1177/074823379901500109. PMID: 10188194.
Wolf CJ, LeBlanc GA, Ostby JS, & Gray LE Jr. (2000). Characterization of the period of sensitivity of fetal male sexual development to vinclozolin. Toxicological Sciences : An Official Journal of the Society of Toxicology, 55(1), 152–161. https://doi.org/10.1093/toxsci/55.1.152
Wolf CJ, LeBlanc GA, & Gray LE Jr. (2004). Interactive effects of vinclozolin and testosterone propionate on pregnancy and sexual differentiation of the male and female SD rat. Toxicological Sciences : An Official Journal of the Society of Toxicology, 78(1), 135–143. https://pubmed.ncbi.nlm.nih.gov/14736997/
Wong, C. I., Kelce, W. R., Sar, M., & Wilson, E. M. (1995). Androgen Receptor Antagonist versus Agonist Activities on the Fungicide Vinclozolin Relative to Hydroxyflutamide. Nucleic Acids, Protein Synthesis, and Molecular Genetics, 270(34), 19998–20003.
Wood, A. J. J., & Rittmaster, R. S. (1994). Finasteride. New England Journal of Medicine, 330(2), 120–125. https://doi.org/10.1056/NEJM199401133300208
You, L., Casanova, M., Archibeque-Engle, S., Sar, M., Fan, L.-Q., & Heck, A. (1998). Impaired Male Sexual Development in Perinatal Sprague-Dawley and Long-Evans Hooded Rats Exposed in Utero and Lactationally to p,p’-DDE. In TOX1COLOGICAL SCIENCES (Vol. 45). https://academic.oup.com/toxsci/article/45/2/162/1653877